Organism: Homo sapiens

Regulation collected from pathway and interaction resources:
1. FRZB (Secreted frizzled-related protein 3) inhibits [this gene product] [CellPhoneDB, NetPath, SignaLink3; PMID 9326585, 21494614]
2. ROR2 (Tyrosine-protein kinase transmembrane receptor ROR2) acts on [this gene product] [Cui2007, HPRD, NetPath, PhosphoPoint, SPIKE, Wang; PMID 12839624, 21069266]
3. STAT3 (Signal transducer and activator of transcription 3) activates [this gene product] [SPIKE; PMID 17203201, 19424602]
4. GPC4 (Glypican-4) activates [this gene product] [SIGNOR; PMID 22302992]
5. GPC6 (Glypican-6) inhibits [this gene product] [SIGNOR; PMID 31756413]
6. SFRP1 (Secreted frizzled-related protein 1) inhibits [this gene product] [CellPhoneDB, NetPath, Wang; PMID 19300477]
7. SFRP2 (Secreted frizzled-related protein 2) inhibits [this gene product] [CellPhoneDB, NetPath, Wang; PMID 17462603]
8. SP1 (Transcription factor Sp1) activates [this gene product] [SPIKE; PMID 19424602]
9. WIF1 (Wnt inhibitory factor 1) inhibits [this gene product] [CellPhoneDB, NetPath, Wang; PMID 19755491]
10. Signalling regulators without a cited paper, each inhibits [this gene product]: CER1, SFRP4, SFRP5 [CellPhoneDB, Wang]; MAX, MYC [Wang]
11. Signalling regulators without a cited paper, each activates [this gene product]: GLI1, GLI2, GLI3, PORCN [Wang]
12. CUX1 (Homeobox protein cut-like 1) induces transcription of [this gene product] [ExTRI, GEREDB, TRRUST, DoRothEA confidence D; PMID 17227781, 23359789]
13. CUX1 (Protein CASP) induces transcription of [this gene product] [ExTRI, GEREDB, TRRUST, DoRothEA confidence D; PMID 17227781, 23359789]
14. AR (Androgen receptor) regulates transcription of [this gene product] [HTRIdb; PMID 20610535]
15. DLX5 (Homeobox protein DLX-5) induces transcription of [this gene product] [Pavlidis2021; PMID 21325536]
16. ESR1 (Estrogen receptor) induces transcription of [this gene product] [HTRI, HTRIdb, DoRothEA confidence D; PMID 20034404]
17. GLIS1 (Zinc finger protein GLIS1) induces transcription of [this gene product] [SIGNOR; PMID 32047936]
18. HOXB7 (Homeobox protein Hox-B7) induces transcription of [this gene product] [TRRUST, DoRothEA confidence D; PMID 21183939]
19. NFIA (Nuclear factor 1 A-type) represses transcription of [this gene product] [SIGNOR; PMID 31838646]
20. NFIB (Nuclear factor 1 B-type) represses transcription of [this gene product] [SIGNOR; PMID 31838646]
21. NFIX (Nuclear factor 1 X-type) represses transcription of [this gene product] [SIGNOR; PMID 31838646]
22. PAX2 (Paired box protein Pax-2) induces transcription of [this gene product] [ExTRI, NTNU.Curated; PMID 19048125]
23. PITX2 (Pituitary homeobox 2) induces transcription of [this gene product] [ExTRI, TRRUST, DoRothEA confidence D; PMID 23250740]
24. hsa-miR-1270 targets the mRNA of [this gene product] [miRTarBase; PMID 33928018]
25. hsa-miR-374a-3p targets the mRNA of [this gene product] [ncRDeathDB; PMID 24832599]
26. hsa-miR-374a-5p targets the mRNA of [this gene product] [miRTarBase, ncRDeathDB; PMID 24832599]
27. hsa-miR-4757-3p targets the mRNA of [this gene product] [miRTarBase; PMID 36814555]
28. hsa-miR-487b-3p targets the mRNA of [this gene product] [miRTarBase; PMID 23426183]
29. hsa-miR-493-3p targets the mRNA of [this gene product] [miRTarBase; PMID 33793074]
30. hsa-miR-516a-3p targets the mRNA of [this gene product] [miRTarBase; PMID 25475098]
31. hsa-miR-545-3p targets the mRNA of [this gene product] [miRTarBase; PMID 33928018]

Intercellular roles and location: ecm, extracellular, intracellular, ligand, receptor, secreted
SIGNOR pathways: WNT Signaling
NetPath pathways: Wnt
SignaLink pathways: WNT

Target: WNT5A
Identifier: P41221
Protein name: Protein Wnt-5a